CCDC59: pathway-derived functional interactions
Reactome functional interaction network. Organism: Homo sapiens.

- CCDC59 is functionally linked, without direction, to [same complex, shared input] TTF1.